26S protease regulatory subunit 8 (gene PSMC5, UniProt P62194, BMDBP01277)

Organism: Bos taurus
Type: enzyme
General function: Posttranslational modification, protein turnover, chaperones
Specific function: Component of the 26S proteasome, a multiprotein complex involved in the ATP-dependent degradation of ubiquitinated proteins. This complex plays a key role in the maintenance of protein homeostasis by removing misfolded or damaged proteins, which could impair cellular functions, and by removing proteins whose functions are no longer required. Therefore, the proteasome participates in numerous cellular processes, including cell cycle progression, apoptosis, or DNA damage repair. PSMC5 belongs to the heterohexameric ring of AAA (ATPases associated with diverse cellular activities) proteins that unfolds ubiquitinated target proteins that are concurrently translocated into a proteolytic chamber and degraded into peptides.

Associated metabolites:
Thyrotropin-releasing factor